# Bethanidine sulfate (JAN/USAN)
KEGG drug D01603
Also called: Tenathan (TN)

## Properties
  Formula: (C10H16N3)2. SO4
  Exact mass: 452.2206
  Mol weight: 452.57

## Efficacy
  Antihypertensive

## Targets
  ADRA2
  KCNJ1

## Pathways of the targets
  Neuroactive ligand-receptor interaction (hsa04080)

## Class
  Cardiovascular agent
  DG01739  Peripherally-acting antiadrenergic

## Classification
  Anatomical Therapeutic Chemical (ATC) classification > C CARDIOVASCULAR SYSTEM > C02 ANTIHYPERTENSIVES > C02C ANTIADRENERGIC AGENTS, PERIPHERALLY ACTING > C02CC Guanidine derivatives > C02CC01 Betanidine
  Drug groups > Cardiovascular agent > DG01739  Peripherally-acting antiadrenergic
  Target-based classification of drugs > G Protein-coupled receptors > Rhodopsin family > Adrenaline > ADRA2
  Target-based classification of drugs > Ion channels > Voltage-gated ion channels > Inward rectifier channels (Kir) > KCNJ1

## Comment
  Guanidine derivative
  ATC code: C02CC01

## Cross-references
  CAS: 114-85-2
  PubChem: 7848666
  ChEBI: 31279
  LigandBox: D01603
  J-GLOBAL: J388.816I
